yunF to yunC operon
Bacillus subtilis 168, SubtiWiki

Genes in order:
1. yunF (BSU_32390): unknown
2. yunE (BSU_32380): unknown
3. yunD (BSU_32370): unknown
4. yunC (BSU_32360): unknown
